Organism: Chromohalobacter salexigens DSM 3043
Source: RegPrecise 3
Regulator type: RNA regulatory element
Size: 4 genes in 2 operons
Method: comparative genomics reconstruction; positions are relative to the first gene's start codon

Regulated operons:
Operon thiZ-thiX-thiY
  Element: TCTCTGGATAGGGGT... at -137 (score 50.2)
  thiZ (Csal_1932): Hydroxymethylpyrimidine ABC transporter, ATPase component
  thiX (Csal_1933): Hydroxymethylpyrimidine ABC transporter, transmembrane component
  thiY (Csal_1934): Hydroxymethylpyrimidine ABC transporter, substrate-binding component
Operon thiC
  Element: CGATAGCTTGACGGG... at -214 (score 66.9)
  thiC (Csal_0959): Thiamin biosynthesis protein ThiC

Regulon: TPP regulon
Biological process: Thiamine biosynthesis
Effector: Thiamine pyrophosphate
Regulator family: RF00059
Regulog: TPP - Oceanospirillales/Alteromonadales
